# reversion-inducing-cysteine-rich protein with kazal motifs
KEGG ortholog K17461
Symbol: RECK, ST15

[Pathways]
  MicroRNAs in cancer (map05206)

[Genes in model organisms]
  Homo sapiens (human): RECK
  Mus musculus (house mouse): Reck
  Drosophila melanogaster (fruit fly): Reck
  Rattus norvegicus (rat): Reck
  Danio rerio (zebrafish): reck

[Cross-references]
  GO: 0008191

[References]
  Takahashi C et al. Regulation of matrix metalloproteinase-9 and inhibition of tumor invasion by the membrane-anchored glycoprotein RECK. Proc Natl Acad Sci U S A 95:13221-6 (1998) PMID:9789069
  Clark JC et al. RECK--a newly discovered inhibitor of metastasis with prognostic significance in multiple forms of cancer. Cancer Metastasis Rev 26:675-83 (2007) PMID:17828469
